Organism: Natranaerobius thermophilus (strain ATCC BAA-1301 / DSM 18059 / JW/NM-WN-LF)

Sub-pathway: D-glyceraldehyde 3-phosphate and beta-D-fructose 6-phosphate from D-ribose 5-phosphate and D-xylulose 5-phosphate (non-oxidative stage)
Step 2 of 3: Transaldolase, gene tal (Nther_2877), UniProt B2A3J5, EC 2.2.1.2
  D-sedoheptulose 7-phosphate + D-glyceraldehyde 3-phosphate = D-erythrose 4-phosphate + beta-D-fructose 6-phosphate [RHEA:17053]
  Location: Cytoplasm
  Evidence for the pathway: by sequence model

Pathway: pentose phosphate pathway (carbohydrate degradation) in Natranaerobius thermophilus (strain ATCC BAA-1301 / DSM 18059 / JW/NM-WN-LF).
